Disease: Oropharyngeal cancer
KEGG disease H01559
Category: Cancer

Oropharyngeal cancer is a generic term that includes tumors arising within the anatomic confines of the posterior pharyngeal wall, soft palate, tonsillar region and posterior one-third (base) of the tongue. The vast majority of these tumors (>95%) includes squamous cell carcinomas of mucosal origin. Oropharyngeal squamous cell carcinomas (OPSCCs) are traditionally categorized as head and neck squamous cell carcinoma (HNSCC). High-risk human papillomavirus (HR-HPV) is now recognised as a causative agent in a subset of OPSCCs. HPV-driven OPSCC and tobacco- and alcohol-related OPSCC are biologically distinct entities. In the former, p53 and pRb are both inactivated at the protein level by, respectively, E6 and E7 viral oncoproteins. The majority of HPV-negative tumors, instead, harbor mutations in the TP53 gene, an increased epidermal growth factor receptor (EGFR) gene copy number and higher EGFR expression by immunohistochemistry (IHC).

## Genes
- TP53 (mutation) (tumor protein p53)
- EGFR (amplification, overexpression) (epidermal growth factor receptor)

## Pathogens
- Human papillomavirus type 16

## Drugs
- Human papillomavirus 9-valent vaccine, recombinant

## Parent group
- Head and neck cancer
- Solid tumor

## Classification
- Human diseases in ICD-11 classification > 02 Neoplasms > Malignant neoplasms, except primary neoplasms of lymphoid, haematopoietic, central nervous system or related tissues > Malignant neoplasms, stated or presumed to be primary, of specified sites, except of lymphoid, haematopoietic, central nervous system or related tissues > Malignant neoplasms of lip, oral cavity or pharynx > 2B6A  Malignant neoplasms of oropharynx

## Cross-references
- ICD-11: 2B6A
- MeSH: D009959

## References
- Moore KA 2nd and Mehta V. The Growing Epidemic of HPV-Positive Oropharyngeal Carcinoma: A Clinical Review for Primary Care Providers. J Am Board Fam Med 28:498-503 (2015) PMID:26152442 [pathogen]
- Urban D et al. What is the best treatment for patients with human papillomavirus-positive and -negative oropharyngeal cancer? Cancer 120:1462-70 (2014) PMID:24578320 [description, gene, pathogen, drug]
- Boscolo-Rizzo P et al. From HPV-positive towards HPV-driven oropharyngeal squamous cell carcinomas. Cancer Treat Rev 42:24-9 (2016) PMID:26547133 [description, marker, gene, carcinogen, pathogen]
- Mirghani H et al. Oropharyngeal cancers: relationship between epidermal growth factor receptor alterations and human papillomavirus status. Eur J Cancer 50:1100-11 (2014) PMID:24424107 [description, gene, pathogen]
- Licitra L et al. Cancer of the oropharynx. Crit Rev Oncol Hematol 41:107-22 (2002) PMID:11796235 [carcinogen, pathogen]
- Duvvuri U and Myers JN. Contemporary management of oropharyngeal cancer: anatomy and physiology of the oropharynx. Curr Probl Surg 46:119-84 (2009) PMID:19111679 [carcinogen, pathogen, drug, ICD-O-3]
- van Monsjou HS et al. Oropharyngeal squamous cell carcinoma: a unique disease on the rise? Oral Oncol 46:780-5 (2010) doi:10.1016/j.oraloncology.2010.08.011
